INTS6L (Homo sapiens): relations recorded in Comparative Toxicogenomics Database
Gene-to-gene relations here were derived automatically, often by joining two papers through a shared chemical. They need not mean that one gene acts on the other.

INTS6L is affected by 4,4'-sulfonyldiphenol [PMID 34979203]; Arsenic [PMID 21291286]; CGP 52608 [PMID 28238834]; N(alpha)-methyl-L-tryptophan [PMID 31054353]; Resveratrol [PMID 23557933]; acrylamide [PMID 32763439]; aflatoxin B1 [PMID 27153756]; all-trans-retinoic acid [PMID 33167477]; atrazine [PMID 22378314, 25929836]; benzo[a]pyrene [PMID 27901495]; butanal [PMID 26079696]; cadmium atom [PMID 24067728, 24376830]; calcitriol [PMID 16002434]; doxorubicin [PMID 29803840]; methylisothiazolinone [PMID 31629900]; potassium chromate [PMID 22714537]; propanal [PMID 26079696]; quercetin [PMID 30152185]; rotenone [PMID 29955902]; sunitinib [PMID 31533062].
INTS6L is in a complex with RORA.